Organisms with evidence: Pseudomonas putida, Arthrobacter sp. TE1826, Homo sapiens, Rattus norvegicus, Corynebacterium sp.
Source: MetaCyc

Reactions in order:
1. H2O + creatinine <=> creatine (EC 3.5.2.10)
   enzyme: creatininase [Pseudomonas putida], encoded by crnA (P83772); cofactors: Zn2+, Mn2+
   enzyme: creatininase [Arthrobacter sp. TE1826], encoded by crnA (O66183)
2. H2O + creatine => urea + sarcosine (EC 3.5.3.3)
   enzyme: creatinase [Arthrobacter sp. TE1826], encoded by creA (O66182)
   enzyme: creatinase, gene not recorded (protein creatinase subunit); inhibited by N-carbamoylsarcosine (competitive)
   enzyme: creatinase [Pseudomonas putida], encoded by creA
3. sarcosine + H2O + an oxidized electron-transfer flavoprotein + H+ => glycine + formaldehyde + a reduced electron-transfer flavoprotein (EC 1.5.8.3)
   enzyme: sarcosine dehydrogenase [Homo sapiens], encoded by SARDH (Q9UL12); located in mitochondrial lumen
   enzyme: sarcosine dehydrogenase, gene not recorded (protein sarcosine dehydrogenase subunit); cofactors: a flavin
   enzyme: sarcosine dehydrogenase [Rattus norvegicus], encoded by SarDH (Q64380); cofactors: FAD; inhibited by methoxyacetate (competitive); located in mitochondrial lumen
4. oxygen + H2O + sarcosine => glycine + formaldehyde + hydrogen peroxide (EC 1.5.3.1)
   enzyme: sarcosine oxidase [Corynebacterium sp.], encoded by soxA (Q46337) + soxB (P40875) + soxG (Q46338) + soxD (Q46336); cofactors: a tetrahydrofolate, FMN, FAD, NAD+
   enzyme: sarcosine oxidase [Arthrobacter sp. TE1826], encoded by soxA (P40873); cofactors: FAD; inhibited by Ag+, p-chloromercuribenzoate, Hg2+; located in cytosol
   enzyme: sarcosine oxidase, gene not recorded (protein sarcosine oxidase large subunit + sarcosine oxidase small subunit); cofactors: a flavin
   follows step 2

Genes (8): crnA, creA, SARDH, SarDH, soxA, soxB, soxG, soxD

Pathway name: creatinine degradation I

Identifier: CRNFORCAT-PWY
Synonyms: creatinine catabolism
Pathway class: Creatinine Degradation
Expected taxonomic range: Bacteria
